excited state (2E,5E)-6-(3,4-dihydroxyphenyl)-2-hydroxy-4-oxohexa-2,5-dienoate (cpd31938) in ModelSEED biochemistry

formula C12H9O6, charge -1, mass 249.199; SMILES O=C(/C=C/c1ccc(O)c(O)c1)/C=C(/O)C(=O)[O-]; InChIKey IQCMUVAMSBTUJE-KFSGTSSPSA-M

Synonyms: excited state fungal oxyluciferin

MetaCyc CPD-20573

Formed in:
- 4-[(E)-2-(3,4-dihydroxyphenyl)ethenyl]-1,7-dihydroxy-2,3,5-trioxabicyclo[2.2.2]oct-7-en-6-one => CO2 + H+ + excited state (2E,5E)-6-(3,4-dihydroxyphenyl)-2-hydroxy-4-oxohexa-2,5-dienoate (rxn43371)
Consumed in:
- excited state (2E,5E)-6-(3,4-dihydroxyphenyl)-2-hydroxy-4-oxohexa-2,5-dienoate <=> hn + ground state (2E,5E)-6-(3,4-dihydroxyphenyl)-2-hydroxy-4-oxohexa-2,5-dienoate (rxn40892)